juglone biosynthesis

Organisms with evidence: not recorded in this copy
Source: MetaCyc

Reaction steps:
1. 1,4-dihydroxy-2-naphthoate + an oxidized unknown electron carrier + H+ => a reduced unknown electron carrier + 1,4-naphthoquinone + CO2 (RXN-9098)
   no enzyme is linked to this step in the database
2. 1,4-naphthoquinone + oxygen + a reduced unknown electron carrier => juglone + H2O + an oxidized unknown electron carrier (EC 1.14.99.-; RXN-9099)
   no enzyme is linked to this step in the database

Identifier: PWY-5795
Pathway class: Quinone Secondary Metabolite Biosynthesis
Linked pathways: 1,4-dihydroxy-2-naphthoate -> 1,4-dihydroxy-2-naphthoate biosynthesis II (plants)
Expected taxonomic range: Juglandaceae
Expected taxonomic range: Juglandaceae
